Functional roles, each with the reactions it catalyses.

N-succinyl-L,L-diaminopimelate desuccinylase (EC 3.5.1.18)
  H2O + N-Succinyl-L-2,6-diaminopimelate <=> Succinate + LL-2,6-Diaminopimelate (rxn01973)

The SEED subsystem above is CBSS-584.1.peg.1352.
Class: Clustering-based subsystems > a carboxypeptidase, a reductase, and a step from lysibe biosynthesis